Class: enzyme

Ligands:
- TNG961 (binding; human; Molecular glue degrader; PMID 42001523)

Target: HBS1 like translational GTPase
Family: Translational GTPases
Genes: human HBS1L; mouse Hbs1l; rat Hbs1l